Organism: Homo sapiens

Regulation collected from pathway and interaction resources:
AR (Androgen receptor) regulates transcription of [this gene product] [HTRIdb; PMID 20610535]
Binding partners, no direction known: GPAA1 [BioGRID, HINT, HPRD, IntAct; PMID 11483512, 33961781, 35165458, 35551457, 37684232]; PIGK [HINT, HPRD, IntAct; PMID 11483512, 12582175, 33961781, 35165458, 35551457, 37684232]; PIGS [HINT, IntAct; PMID 11483512, 12802054, 33961781, 35165458, 35551457, 37684232]; UPF3A [HPRD, SPIKE; PMID 16169070]

Intercellular roles and location: cell surface, intracellular, plasma membrane transmembrane, transmembrane, transmembrane predicted

Target: PIGT
Identifier: Q969N2
Protein name: GPI-anchor transamidase component PIGT